Type: complex
Organism: Homo sapiens

Targets:
[this complex] up-regulates the quantity of guanosine 5'-monophosphate(1-) residue (small molecule) by chemical modification. PMID 20354154
[this complex] up-regulates the quantity of queuine (small molecule) by chemical modification. PMID 20354154
[this complex] down-regulates the quantity of guanine (small molecule) by chemical modification. PMID 20354154
[this complex] down-regulates the quantity of queuosine 5'-phosphate(1-) residue (small molecule) by chemical modification. PMID 20354154

Regulator: TRNA-guanine transglycosylase complex
Identifier: SIGNOR-C727
Members: QTRT1, QTRT2